Gluconeogenesis in Nitrobacter hamburgensis (strain DSM 10229 / NCIMB 13809 / X14)

Class: Carbohydrate biosynthesis

Member: Fructose-1,6-bisphosphatase class 1 1, gene fbp1 (Nham_3754), UniProt Q1QH19, EC 3.1.3.11
  beta-D-fructose 1,6-bisphosphate + H2O = beta-D-fructose 6-phosphate + phosphate [RHEA:11064]
  Cofactors: Mg(2+)
  Location: Cytoplasm
  Evidence for the pathway: by sequence model
Member: Fructose-1,6-bisphosphatase class 1 2, gene fbp2 (Nham_4046), UniProt Q1QGD7, EC 3.1.3.11
  beta-D-fructose 1,6-bisphosphate + H2O = beta-D-fructose 6-phosphate + phosphate [RHEA:11064]
  Cofactors: Mg(2+)
  Location: Cytoplasm
  Evidence for the pathway: by sequence model
Member: Phosphoenolpyruvate carboxykinase (ATP), gene pckA (Nham_0445), UniProt Q1QR12, EC 4.1.1.49
  oxaloacetate + ATP = phosphoenolpyruvate + ADP + CO2 [RHEA:18617]
  Cofactors: Mn(2+)
  Location: Cytoplasm
  Function: Involved in the gluconeogenesis. Catalyzes the conversion of oxaloacetate (OAA) to phosphoenolpyruvate (PEP) through direct phosphoryl transfer between the nucleoside triphosphate and OAA.
  Evidence for the pathway: by sequence model
